Relations of Homo sapiens ASMT in PathBank, through Pathway Commons
These relations were computed from reaction records, so a cited paper may support only one of the underlying steps.

ASMT catalyses a step that follows the step catalysed by GAMT [PMID 2001229, 7989373, 8397829, 8574683]; GNMT; MAT2A [PMID 7989373, 8397829, 8574683, 9175157, 10514445, 10644686 and 2 more]; MAT2B [PMID 7989373, 8397829, 8574683, 9175157, 10514445, 10644686 and 2 more].
ASMT catalyses a step that precedes the step catalysed by AHCY [PMID 2596825, 7989373, 8397829, 8574683, 9586999, 12590576 and 3 more]; GAMT [PMID 2001229, 7989373, 8397829, 8574683]; GNMT.